Polypeptide chain elongation in Roseiflexus castenholzii (strain DSM 13941 / HLO8)

Class: Protein biosynthesis

Member: Elongation factor P, gene efp (Rcas_1518), UniProt A7NJE1
  Location: Cytoplasm
  Function: Involved in peptide bond synthesis. Stimulates efficient translation and peptide-bond synthesis on native or reconstituted 70S ribosomes in vitro. Probably functions indirectly by altering the affinity of the ribosome for aminoacyl-tRNA, thus increasing their reactivity as acceptors for peptidyl transferase.
  Evidence for the pathway: by sequence model
